carbon dioxide concentrating mechanism protein CcmO
KEGG ortholog K08700
Symbol: ccmO

[Functional classification]
- KEGG Orthology (KO) > Not Included in Pathway or Brite > Unclassified: metabolism > Carbohydrate metabolism

[Genes in model organisms]
- Synechocystis sp. PCC 6803: ccmK

[Cross-references]
- COG: COG4577

[References]
- Friedberg D et al. The 5'-flanking region of the gene encoding the large subunit of ribulose-1,5-bisphosphate carboxylase/oxygenase is crucial for growth of the  cyanobacterium Synechococcus sp. strain PCC 7942 at the level of CO2 in air. J Bacteriol 171:6069-76 (1989) PMID:2509426
